NPRL2 (nitrogen permease regulator-like 2 (S. cerevisiae))
Signalling relations curated in SPIKE. Organism: Homo sapiens.

- Interacts with: UBE2M (Y2H) [PMID 17145710, 17353931]; PRKAR1A (Y2H) [PMID 17145710, 17353931]; PROKR1 (IP) [PMID 17353931]